A KEGG ortholog group

Pathways:
Virion - Bacteriophages T4 and T7 (map03259)

Functional classification:
KEGG Orthology (KO) > Brite Hierarchies > Viral protein families > Viral proteins
Enzymes > 3. Hydrolases > 3.2  Glycosylases > 3.2.1  Glycosidases, i.e. enzymes that hydrolyse O- and S-glycosyl compounds > 3.2.1.17  lysozyme
Viral proteins > dsDNA viruses (phages) > Escherichia phage

Name of this ortholog: Straboviridae pre-baseplate central spike protein Gp5
KEGG ortholog K26029
Symbol: gp5
EC: 3.2.1.17

References:
Nakagawa H et al. Isolation and characterization of the bacteriophage T4 tail-associated lysozyme. J Virol 54:460-6 (1985) PMID:3157805
Kanamaru S et al. The C-terminal fragment of the precursor tail lysozyme of bacteriophage T4 stays as a structural component of the baseplate after cleavage. J Bacteriol 181:2739-44 (1999) doi:10.1128/JB.181.9.2739-2744.1999
